Regulon: PdxQ regulon
Species: Arthrobacter chlorophenolicus A6
Database: RegPrecise 3
Biological process: Pyridoxine/pyridoxal homeostasis; Metabolite transport
Effector: Pyridoxal-5-phosphate
Regulator family: GntR/MocR
Regulator locus tag: Achl_1139
Regulog: PdxQ - Micrococcineae
Regulator type: Transcription factor
Size: 3 genes in 2 operons
Method: comparative genomics reconstruction; positions are relative to the first gene's start codon

Regulated operons:
- PF00892-pdxO2. Site: ACTGCTATCGT-(15)-ATAGTAGCGCT at -55 (score 9.1). Genes: PF00892 (Achl_1140): Permease of the drug/metabolite transporter (DMT) superfamily; pdxO2 (Achl_1141): Pyridoxamine 5'-phosphate oxidase-related, FMN-binding.
- pdxQ. Site: AGCGCTACTAT-(15)-ACGATAGCAGT at -19 (score 9.1). Genes: pdxQ (Achl_1139): Transcriptional regulator, GntR/MocR family.
